A drug

[Properties]
- Formula: C18H22N2
- Exact mass: 266.1783
- Mol weight: 266.38

[Efficacy]
- Anti-emetic, H1 receptor antagonist

[Targets]
- HRH1

[Pathways of the targets]
- Neuroactive ligand-receptor interaction (hsa04080)
- Inflammatory mediator regulation of TRP channels (hsa04750)

[Class]
- Anti-allergic agent
- DG01557  Histamine receptor antagonist
- DG01482  Histamine receptor H1 antagonist

This drug is Cyclizine (INN).
KEGG drug D03621

[Classification]
- Anatomical Therapeutic Chemical (ATC) classification > R RESPIRATORY SYSTEM > R06 ANTIHISTAMINES FOR SYSTEMIC USE > R06A ANTIHISTAMINES FOR SYSTEMIC USE > R06AE Piperazine derivatives > R06AE03 Cyclizine
- Drug groups > Anti-allergic agent > DG01557  Histamine receptor antagonist > DG01482  Histamine receptor H1 antagonist > DG01105  Cyclizine
- Target-based classification of drugs > G Protein-coupled receptors > Rhodopsin family > Histamine > HRH1

[Comment]
- Same as: C06930
- ATC code: R06AE03
- Chemical structure group: DG01105

[Cross-references]
- CAS: 82-92-8
- PubChem: 17397725
- ChEBI: 3994
- LigandBox: D03621
- J-GLOBAL: J4.621C
